DHFRP3 (Homo sapiens): relations recorded in Comparative Toxicogenomics Database

DHFRP3 is affected by malathion [PMID 37047231].